sucrose-phosphate synthase
Rhea reaction RHEA:22172

Enzyme classification: EC 2.4.1.14, sucrose-phosphate synthase
Equation: beta-D-fructose 6-phosphate + UDP-alpha-D-glucose = sucrose 6(F)-phosphate + UDP + H(+)
Participants:
- beta-D-fructose 6-phosphate [β-D-fructofuranose 6-phosphate(2−)]: CHEBI:57634; formula C6H11O9P, charge -2; SMILES O=P([O-])([O-])OC[C@H]1O[C@](O)(CO)[C@@H](O)[C@@H]1O
- UDP-alpha-D-glucose [UDP-α-D-glucose(2−)]: CHEBI:58885; formula C15H22N2O17P2, charge -2; SMILES O=c1ccn([C@@H]2O[C@H](COP(=O)([O-])OP(=O)([O-])O[C@H]3O[C@H](CO)[C@@H](O)[C@H](O)[C@H]3O)[C@@H](O)[C@H]2O)c(=O)[nH]1
- sucrose 6(F)-phosphate [sucrose 6F-phosphate(2−)]: CHEBI:57723; formula C12H21O14P, charge -2; SMILES O=P([O-])([O-])OC[C@H]1O[C@@](CO)(O[C@H]2O[C@H](CO)[C@@H](O)[C@H](O)[C@H]2O)[C@@H](O)[C@@H]1O
- UDP [UDP(3−)]: CHEBI:58223; formula C9H11N2O12P2, charge -3; SMILES O=c1ccn([C@@H]2O[C@H](COP(=O)([O-])OP(=O)([O-])[O-])[C@@H](O)[C@H]2O)c(=O)[nH]1
- H(+) [hydron]: CHEBI:15378; formula H, charge 1; SMILES [H+]
Reaction SMILES (left to right): O=P([O-])([O-])OC[C@H]1O[C@](O)(CO)[C@@H](O)[C@@H]1O.O=C1C=CN([C@@H]2O[C@H](COP(=O)([O-])OP(=O)([O-])O[C@H]3O[C@H](CO)[C@@H](O)[C@H](O)[C@H]3O)[C@@H](O)[C@H]2O)C(=O)N1>>O=P([O-])([O-])OC[C@H]1O[C@@](CO)(O[C@H]2O[C@H](CO)[C@@H](O)[C@H](O)[C@H]2O)[C@@H](O)[C@@H]1O.O=C1C=CN([C@@H]2O[C@H](COP(=O)([O-])OP(=O)([O-])[O-])[C@@H](O)[C@H]2O)C(=O)N1.[H+]
Status: approved, chemically balanced.
Gene Ontology function: GO:0046524 sucrose-phosphate synthase activity
Cross-references: MetaCyc SUCROSE-PHOSPHATE-SYNTHASE-RXN; KEGG R00766

Enzymes curated in Swiss-Prot (19 proteins, 11 organisms):
- Zea mays (Maize): SPS, Sucrose-phosphate synthase (P31927; experimental; PMID:1840396)
- Arabidopsis thaliana (Mouse-ear cress): SPS4, Sucrose-phosphate synthase 4 (F4JLK2; by similarity); SPS3, Probable sucrose-phosphate synthase 3 (Q8RY24); SPS1, Sucrose-phosphate synthase 1 (Q94BT0); SPS2, Probable sucrose-phosphate synthase 2 (Q9FY54)
- Beta vulgaris (Sugar beet): SPS, Probable sucrose-phosphate synthase (P49031)
- Citrus unshiu (Satsuma mandarin) (Citrus nobilis var. unshiu): SPS1, Probable sucrose-phosphate synthase 1 (O22060)
- Craterostigma plantagineum (Blue gem) (Torenia plantagineum): SPS1, Probable sucrose-phosphate synthase 1 (O04932); SPS2, Probable sucrose-phosphate synthase 2 (O04933)
- Oryza sativa subsp. indica (Rice): SPS1, Probable sucrose-phosphate synthase 1 (A2WYE9)
- Oryza sativa subsp. japonica (Rice): SPS2, Probable sucrose-phosphate synthase 2 (B7F7B9); SPS1, Probable sucrose-phosphate synthase 1 (Q0JGK4); SPS5, Probable sucrose-phosphate synthase 5 (Q53JI9); SPS3, Probable sucrose-phosphate synthase 3 (Q67WN8); SPS4, Probable sucrose-phosphate synthase 4 (Q6ZHZ1)
- Solanum tuberosum (Potato): SPS, Probable sucrose-phosphate synthase (Q43845)
- Spinacia oleracea (Spinach): SPS1, Sucrose-phosphate synthase (P31928)
- Thermosipho melanesiensis (strain DSM 12029 / CIP 104789 / BI429): Tmel_0533, Probable sucrose-phosphate synthase (A6LKE9)
- Vicia faba (Broad bean) (Faba vulgaris): SPS, Probable sucrose-phosphate synthase (Q43876)

Literature: PMID:12062401, PMID:9852031, PMID:18424616
